(Gal)4 (GalNAc)1 (Glc)1 (GlcNAc)2 (LFuc)2 (Cer)1
KEGG glycan G00074

[Properties]
  Mass: 1712.6 (Cer)
  Composition: (Gal)4 (GalNAc)1 (Glc)1 (GlcNAc)2 (LFuc)2 (Cer)1

[Pathways]
  Glycosphingolipid biosynthesis - lacto and neolacto series (map00601)

[Classification]
  Lipids > SP  Sphingolipids > SP05 Neutral glycosphingolipids > SP0505 Galbeta1-4GlcNAcbeta1-3Galbeta1-4Glc- (Neolacto series)

[Cross-references]
  GlyTouCan: G59724US
  LIPIDMAPS: LMSP0505AX00
  JCGGDB: JCGG-STR007913
